Pathway figure: microRNAs targeting cellular cholesterol: implications for combating anticancer drug resistance
Paper: microRNAs targeting cellular cholesterol: implications for combating anticancer drug resistance. Bernice Monchusi, et al. Genes Cancer. 2020;11(1-2):20-42. PMC7289906, F1

Caption: The 2-nt 3’ overhang of the pre-miRNA is recognized by exportin 5: RanGAP forming a ternary complex in the nucleus. The ternary complex transports the pre-miRNA into the cytoplasm by diffusing through a nuclear pore complex. The hydrolysis of GTP to GDP by RanGAP results in a conformational change, releasing pre-miRNA into the cytoplasm. The loop region of the pre-miRNA is cleaved off by Dicer: TRBP resulting in the 22 nt mature miRNA: miRNA duplex. The miRNA duplex is incorporated into Ago-containing miRISC. In the miRISC, the mature miRNA is retained, directing the miRISC to complementary sites in the target mRNAs.
